3GlcGlc-Protopanaxadiol-ginsenosides (cpd37074) in ModelSEED biochemistry

formula C42H71O13R, charge 0; SMILES *OC(C)(CCC=C(C)C)[C@H]1CC[C@]2(C)[C@@H]1[C@H](O)C[C@@H]1[C@@]3(C)CC[C@H](O[C@@H]4O[C@H](CO)[C@@H](O)[C@H](O)[C@H]4O[C@@H]4O[C@H](CO)[C@@H](O)[C@H](O)[C@H]4O)C(C)(C)[C@@H]3CC[C@]12C

Synonyms: a protopanaxadiol-type ginsenoside with two glucosyl residues at position 3

MetaCyc 3GlcGlc-Protopanaxadiol-ginsenosides

Consumed in:
- H2O + 3GlcGlc-Protopanaxadiol-ginsenosides <=> D-Glucose + 3Glc-Protopanaxadiol-ginsenosides (rxn44100)
- 2 H2O + 3GlcGlc-Protopanaxadiol-ginsenosides <=> 2 D-Glucose + Protopanaxadiol-type-3OH-ginsenosides (rxn46967)